# Gimeracil (JAN/INN)
KEGG drug D01846

[Properties]
* Formula: C5H4ClNO2
* Exact mass: 144.9931
* Mol weight: 145.54

[Efficacy]
* Antineoplastic, Antimetabolite

[Targets]
* DPYD

[Pathways of the targets]
* Pyrimidine metabolism (hsa00240)

[Classification]
* Target-based classification of drugs > Enzymes > Oxidoreductases (EC1) > Dehydrogenases > DPYD

[Comment]
* Gimeracil is used as concomitant drug of Fluorouracil
* Product (mixture): D06399<JP>

[Cross-references]
* CAS: 103766-25-2
* PubChem: 7848908
* LigandBox: D01846
* NIKKAJI: J325.895E
